MNXR204883: reaction in the MetaNetX namespace

Reaction: 1-octadec-11-enoyl-sn-glycerol 3-phosphate + acyl carrier protein = cis-octadec-11-enoyl-[acyl-carrier protein] (n-C18:1) + sn-glycerol 3-phosphate
Not balanced or not checked.
Compounds:
- 1-octadec-11-enoyl-sn-glycerol 3-phosphate (MNXM1560252; vmhM:1odec11eg3p), C21H39O7P, charge -2, SMILES CCCCCCC=CCCCCCCCCCC(=O)OCC(O)COP(=O)([O-])[O-]
- acyl carrier protein (MNXM1563620; vmhM:ACP), H4S*, charge 0, SMILES [H]S[*]([H])([H])[H]
- cis-octadec-11-enoyl-[acyl-carrier protein] (n-C18:1) (MNXM1564047; vmhM:octeACP), C29H53N2O8PS*, charge -1, SMILES [*]OP(=O)([O-])OCC(C)(C)C(O)C(=O)NCCC(=O)NCCSC(=O)CCCCCCCCCCCCCCCC=C
- sn-glycerol 3-phosphate (MNXM66; chebi:57597), C3H7O6P, charge -2, SMILES O=P([O-])([O-])OC[C@H](O)CO

The same reaction in each source database:
- VMH G3PAT181: cis-octadec-11-enoyl-[acyl-carrier protein] (n-C18:1) + Glycerol 3-phosphate => acyl carrier protein + 1-octadec-11-enoyl-sn-glycerol 3-phosphate
